HIVEP2 (human immunodeficiency virus type I enhancer binding protein 2)
Signalling relations curated in SPIKE. Organism: Homo sapiens.

Interacts with: YWHAZ (Y2H) [PMID 20936779]; YWHAE (Y2H) [PMID 20936779]; YWHAG (Y2H) [PMID 20936779]